Ortholog: cytosolic carboxypeptidase protein 6
KEGG ortholog K23439
Symbol: AGBL4, CCP6
EC: 3.4.17.24

Pathways:
  Axon regeneration (map04361)

Functional classification:
  KEGG Orthology (KO) > Brite Hierarchies > Protein families: metabolism > Peptidases and inhibitors
  Enzymes > 3. Hydrolases > 3.4  Acting on peptide bonds (peptidases) > 3.4.17  Metallocarboxypeptidases > 3.4.17.24  tubulin-glutamate carboxypeptidase
  Peptidases and inhibitors > Metallo peptidases > Family M14: carboxypeptidase A family

Genes in model organisms:
  Homo sapiens (human): AGBL4
  Mus musculus (house mouse): Agbl4
  Drosophila melanogaster (fruit fly): 3R:<30597004..>30599296 CG31019
  Caenorhabditis elegans (nematode): ccpp-6
  Rattus norvegicus (rat): Agbl4, Bend5

References:
  Rodriguez de la Vega Otazo M et al. Functional segregation and emerging role of cilia-related cytosolic carboxypeptidases (CCPs). FASEB J 27:424-31 (2013) doi:10.1096/fj.12-209080
  Kalinina E et al. A novel subfamily of mouse cytosolic carboxypeptidases. FASEB J 21:836-50 (2007) doi:10.1096/fj.06-7329com
